Complex Mixtures
Mus musculus, Comparative Toxicogenomics Database, MeSH D045424

Interactions in context:
- Complex Mixtures promotes the reaction [Dust results in increased expression of HMOX1 protein] (PMID 30200963)
- Complex Mixtures inhibits the reaction [Dust results in increased expression of IL1B mRNA] (PMID 30200963)
- Complex Mixtures inhibits the reaction [Dust results in increased expression of IL1B protein] (PMID 30200963)
- Complex Mixtures inhibits the reaction [Dust results in increased expression of IL6 mRNA] (PMID 30200963)
- Complex Mixtures inhibits the reaction [Dust results in increased expression of IL6 protein] (PMID 30200963)
- Complex Mixtures promotes the reaction [Dust results in increased expression of NFE2L2 protein] (PMID 30200963)
- Complex Mixtures inhibits the reaction [Dust results in increased expression of NOS2 mRNA] (PMID 30200963)
- Complex Mixtures inhibits the reaction [Dust results in increased expression of NOS2 protein] (PMID 30200963)
- Complex Mixtures inhibits the reaction [Dust results in increased expression of PTGS2 mRNA] (PMID 30200963)
- Complex Mixtures inhibits the reaction [Dust results in increased expression of PTGS2 protein] (PMID 30200963)
- Complex Mixtures inhibits the reaction [Dust results in increased expression of TNF mRNA] (PMID 30200963)
- Complex Mixtures inhibits the reaction [Dust results in increased expression of TNF protein] (PMID 30200963)

Effects on cell and tissue processes:
- 4-(4-fluorophenyl)-2-(4-hydroxyphenyl)-5-(4-pyridyl)imidazole inhibits the reaction [Complex Mixtures inhibits the reaction [Dust results in increased nitric oxide biosynthetic process]], in RAW 264.7 Cells (PMID 30200963)
- Complex Mixtures inhibits the reaction [Dust results in increased nitric oxide biosynthetic process], in RAW 264.7 Cells (PMID 30200963)
- Complex Mixtures inhibits the reaction [[Dust results in increased prostaglandin biosynthetic process] which results in increased abundance of Dinoprostone], in RAW 264.7 Cells (PMID 30200963)
